Subunit: CDC42
Organism: Homo sapiens

Complexes listed under this subunit:
WAS, CDC42 [PDB; PDB:1cee]
CDC42, TNK2 [PDB; PDB:1cf4]
CDC42, PAK6 [PDB; PDB:2odb]
CDC42, FMNL2 [PDB; PDB:4yc7]
CDC42, PREX1 [PDB; PDB:5fi1]
CDC42, BAIAP2 [PDB; PDB:4js0]
FMNL1 x2, CDC42 x2 [PDB; PDB:4ydh]
CDC42 x4, IQGAP2 x2 [PDB; PDB:5cjp]
PAK4 x2, CDC42 [PDB; PDB:5upk, PDB:5upl]
CDC42 x2 [PDB; PDB:1a4r, PDB:1an0, PDB:2qrz]
CDC42 x4, DOCK7 x4 [PDB; PDB:6aj4, PDB:6ajl]
CDC42 x2, DOCK10 x2 [PDB; PDB:6tkz, PDB:6tky]
CDC42, DOCK9 [PDB; PDB:2wmo, PDB:2wm9, PDB:2wmn]
CDC42 x2, ITSN1 x2 [PDB; PDB:3qbv, PDB:5hzk, PDB:1ki1]
CDC42 x3, ARHGAP1 x3 [PDB; PDB:1am4, PDB:2ngr, PDB:1grn]
Ocrl-Cdc42 complex: INPP5B, CDC42, OCRL [Compleat; PMID 12915445]
PAR6-CDC42 complex: CDC42, PARD6B [CORUM, Compleat; PMID 12606577]
ACK1 signaling complex: CRK, BCAR1, CDC42, TNK2 [CORUM; PMID 17038317]
APC-IQGAP1-Cdc42 complex: APC, IQGAP1, CDC42 [CORUM, Compleat; PMID 15572129]
Cdc42p/Ste20p complex: PAK3, CDC42, PAK1, PAK2, PAK6 [Compleat; PMID 9003780]
Cdc42-Par6b-Par3-Prkci complex: PRKCI, CDC42, PARD3, PARD3B, PARD6G, PARD6B [Compleat; PMID 10934474]
PAR-6-aPKC-PAR-3-Cdc42-Rac1 complex: PRKCI, RAC3, CDC42, RAC1, PARD3, PARD3B, PARD6G, PARD6B, PARD6A [Compleat; PMID 11532031]
IGF-Core: SOCS2, IRS4, PDPK1, FOXO3, INS, IGF2, IGF1, INSR, IGF1R, CREB1, RPS6KB1, AKT1, AKT2, IRS1, TGFBR1, PIK3CG, CDC42, FOXO4, FOXO1, GRAP, AKT3, IRS2 [Compleat]
EGF-Core: NRG2, IRS4, MAP2K7, MAPK13, MAP3K13, MAP3K7, RPS6KA5, RPS6KA4, MAP3K6, MAP4K4, EGFR, FOS, MYC, NRAS, HRAS, KRAS, EGF, TGFA, RAF1, ERBB2, JUN, IGF1R, ETS1, BRAF, RAC2, ATF2, AREG, CREB1, TAL1, ATF1, ELK1, ERBB3, JAK1, MAPK3, ELK4, MAPK1, SHC1, BTC, IRS1, DDIT3, MAP2K2, TGFBR1, TGFBR2, MAP3K8, ELK3, MAPK8, MAPK9, MAP2K4, CRK, MAP2K3, PIK3CG, MAPKAPK2, GSK3B, MAP2K6, MAPK12, MAPK10, NRG3, CDC42, MAX, RAC1, MAP3K9, SMAD3, SHC2, MEF2A, NRG1, MAP2K1, MAP3K10, MEF2C, SOS1, MAP4K2, MAP3K12, STK4, PAK1, MAP2K5, MAPK7, PAK2, MAP3K1, SMAD4, GRAP, TPBG, ERBB4, RPS6KA1, MAPK11, SMAD2, MAPK14, MAP3K11, MAPKAPK3, TAOK1, MAP4K3, MAPKAPK5, MINK1, NRG4, SHC3, MAP4K1, DVL3, HBEGF, MAP3K5, MAP3K3, MKNK1, TAOK3, MKNK2, MAP3K20, TAOK2, MAP3K2, MAP4K5, MAP3K4 [Compleat]